MNXR185243: reaction in the MetaNetX namespace

Reaction: ATP + Fatty-Acids = ADP + Acyl-Phosphates
Not balanced or not checked.

The same reaction in each source database:
- ModelSEED rxn43575: ATP + Fatty-Acids = ADP + Acyl-Phosphates
